2-chloro-N-(2,6-diethylphenyl)-N-methylacetamide (cpd32504) in ModelSEED biochemistry

formula C13H18ClNO, charge 0, mass 239.744; SMILES CCc1cccc(CC)c1N(C)C(=O)CCl; InChIKey COXKRNKDNQYHRO-UHFFFAOYSA-N

MetaCyc CPD-18943

Formed in:
- Donor-H2 + 2-chloro-N-(2,6-diethylphenyl)-N-hydroxymethylacetamide <=> H2O + Acceptor + 2-chloro-N-(2,6-diethylphenyl)-N-methylacetamide (rxn43549)
Consumed in:
- H2O + 2-chloro-N-(2,6-diethylphenyl)-N-methylacetamide <=> Methanol + 2-chloro-N-(2,6-diethylphenyl)acetamide (rxn42754)